MNXR200013: reaction in the MetaNetX namespace

Reaction: 4-guanidinobutanoate + ATP + CoA = 4-guanidinobutanoyl-CoA + ADP + phosphate
Mass and charge balanced.
EC numbers: 6.2.1

The same reaction in each source database:
- MetaCyc RXN-23385: 4-guanidinobutanoate + coenzyme A + ATP => 4-guanidinobutanoyl-CoA + ADP + phosphate
